Cinnamon-mediated protection of dopaminergic neurons
Can cinnamon bring aroma in Parkinson's disease treatment?. Priyanka Pahan, et al. Neural Regen Res. 2015 Jan;10(1):30-32. PMC4357107, F1

Schematic diagram representing cinnamon-mediated protection of dopaminergic neurons.Cinnamon is metabolized into sodium benzoate (NaB) in the liver. Once NaB enters into the brain, it increases the production of neurotrophic factors via activation of protein kinase A (PKA) – cAMP response element binding (CREB) pathway. NaB also inhibits the activation of p21ras, a small G protein, and thereby attenuates the activation of nuclear factor-κB (NF-κB) and the expression of NF-κB-dependent proinflammatory molecules leading to anti-inflammation. Following the suppression of NF-κB activation, the expression of inducible nitric oxide synthase (iNOS) also goes down and the production of nitric oxide is reduced, which ultimately restores/upregulates the level of neuroprotective proteins like DJ-1 and Parkin. Together, cinnamon-mediated neurotrophism, anti-inflammation and neuroprotection protect dopaminergic neurons. NO: Nitric oxide.

Possible Homo sapiens genes, matched automatically to the figure's text: CREB5, PRKACG, CREB3, ATF2, CREM, NFKB1, PRKN, PARK7, PRKAR2A, PRKAR2B, CREB1, PRKACB, CREB3L4, ATF1, CREB3L2, PRKACA, CREB3L1, PRKAR1A, PRKAR1B, CREB3L3
